Equation: alpha-Kdo-(2->4)-alpha-Kdo-(2->6)-lipid IVA (E. coli) + CMP-3-deoxy-beta-D-manno-octulosonate = alpha-Kdo-(2->4)-alpha-Kdo-(2->4)-alpha-Kdo-(2->6)-lipid IVA + CMP + H(+)
Left side:
- alpha-Kdo-(2->4)-alpha-Kdo-(2->6)-lipid IVA (E. coli) [(KDO)2-lipid IVA(6−)]: CHEBI:60365; formula C84H148N2O37P2, charge -6; SMILES CCCCCCCCCCC[C@@H](O)CC(=O)N[C@H]1[C@H](OC[C@H]2O[C@H](OP(=O)([O-])[O-])[C@H](NC(=O)C[C@H](O)CCCCCCCCCCC)[C@@H](OC(=O)C[C@H](O)CCCCCCCCCCC)[C@@H]2O)O[C@H](CO[C@]2(C(=O)[O-])C[C@@H](O[C@]3(C(=O)[O-])C[C@@H](O)[C@@H](O)[C@@H]([C@H](O)CO)O3)[C@@H](O)[C@@H]([C@H](O)CO)O2)[C@@H](OP(=O)([O-])[O-])[C@@H]1OC(=O)C[C@H](O)CCCCCCCCCCC
- CMP-3-deoxy-beta-D-manno-octulosonate [CMP-3-deoxy-β-D-manno-octulosonate(2−)]: CHEBI:85987; formula C17H24N3O15P, charge -2; SMILES Nc1ccn([C@@H]2O[C@H](COP(=O)([O-])O[C@@]3(C(=O)[O-])C[C@@H](O)[C@@H](O)[C@@H]([C@H](O)CO)O3)[C@@H](O)[C@H]2O)c(=O)n1
Right side:
- alpha-Kdo-(2->4)-alpha-Kdo-(2->4)-alpha-Kdo-(2->6)-lipid IVA [(KDO)3-lipid IVA(7−)]: CHEBI:60367; formula C92H159N2O44P2, charge -7; SMILES CCCCCCCCCCC[C@@H](O)CC(=O)N[C@H]1[C@H](OC[C@H]2O[C@H](OP(=O)([O-])[O-])[C@H](NC(=O)C[C@H](O)CCCCCCCCCCC)[C@@H](OC(=O)C[C@H](O)CCCCCCCCCCC)[C@@H]2O)O[C@H](CO[C@]2(C(=O)[O-])C[C@@H](O[C@]3(C(=O)[O-])C[C@@H](O[C@]4(C(=O)[O-])C[C@@H](O)[C@@H](O)[C@@H]([C@H](O)CO)O4)[C@@H](O)[C@@H]([C@H](O)CO)O3)[C@@H](O)[C@@H]([C@H](O)CO)O2)[C@@H](OP(=O)([O-])[O-])[C@@H]1OC(=O)C[C@H](O)CCCCCCCCCCC
- CMP [cytidine 5'-monophosphate(2−)]: CHEBI:60377; formula C9H12N3O8P, charge -2; SMILES Nc1ccn([C@@H]2O[C@H](COP(=O)([O-])[O-])[C@@H](O)[C@H]2O)c(=O)n1
- H(+) [hydron]: CHEBI:15378; formula H, charge 1; SMILES [H+]
Reaction SMILES (left to right): CCCCCCCCCCC[C@@H](O)CC(=O)N[C@H]1[C@H](OC[C@H]2O[C@H](OP(=O)([O-])[O-])[C@H](NC(=O)C[C@H](O)CCCCCCCCCCC)[C@@H](OC(=O)C[C@H](O)CCCCCCCCCCC)[C@@H]2O)O[C@H](CO[C@]2(C(=O)[O-])C[C@@H](O[C@]3(C(=O)[O-])C[C@@H](O)[C@@H](O)[C@@H]([C@H](O)CO)O3)[C@@H](O)[C@@H]([C@H](O)CO)O2)[C@@H](OP(=O)([O-])[O-])[C@@H]1OC(=O)C[C@H](O)CCCCCCCCCCC.[H][C@]1([C@H](O)CO)O[C@](OP(=O)([O-])OC[C@H]2O[C@@H](N3C=CC(N)=NC3=O)[C@H](O)[C@@H]2O)(C(=O)[O-])C[C@@H](O)[C@H]1O>>CCCCCCCCCCC[C@@H](O)CC(=O)N[C@H]1[C@H](OC[C@H]2O[C@H](OP(=O)([O-])[O-])[C@H](NC(=O)C[C@H](O)CCCCCCCCCCC)[C@@H](OC(=O)C[C@H](O)CCCCCCCCCCC)[C@@H]2O)O[C@H](CO[C@]2(C(=O)[O-])C[C@@H](O[C@]3(C(=O)[O-])C[C@@H](O[C@]4(C(=O)[O-])C[C@@H](O)[C@@H](O)[C@@H]([C@H](O)CO)O4)[C@@H](O)[C@@H]([C@H](O)CO)O3)[C@@H](O)[C@@H]([C@H](O)CO)O2)[C@@H](OP(=O)([O-])[O-])[C@@H]1OC(=O)C[C@H](O)CCCCCCCCCCC.NC1=NC(=O)N([C@@H]2O[C@H](COP(=O)([O-])[O-])[C@@H](O)[C@H]2O)C=C1.[H+]
Status: approved, chemically balanced.
Specific form of: an alpha-Kdo-(2->4)-alpha-Kdo-(2->6)-lipid IVA + CMP-3-deoxy-beta-D-manno-octulosonate = an alpha-Kdo-(2->4)-alpha-Kdo-(2->4)-alpha-Kdo-(2->6)-lipid IVA + CMP + H(+) (RHEA:73831)

Enzymes curated in Swiss-Prot (1 proteins, 1 organisms):
- Escherichia coli (strain K12): waaZ (P27241; curator inference; PMID:12591884)

Literature: PMID:7744029, PMID:10951204

Enzyme classification: EC 2.4.99.15, (Kdo)3-lipid IVA (2-4) 3-deoxy-D-manno-octulosonic acid transferase
Cross-references: MetaCyc RXN-11326
Rhea entry RHEA:46484.
